A lipid-related gene of Macaca mulatta (LIPID MAPS Proteome Database).

Together, these records describe DGAT2L6, diacylglycerol O-acyltransferase 2-like 6 (Macaca mulatta).